# N
Organism: Drosophila melanogaster
Protein name: Neurogenic locus Notch protein

Ligands in cell-cell communication lists:
1. Ser (Protein serrate): listed by FlyPhoneDB, FlyPhoneDB2; NOTCH signaling pathway; high rank; annotation
2. wry: listed by FlyPhoneDB, FlyPhoneDB2; NOTCH signaling pathway; high rank; annotation
3. BthD (Selenoprotein BthD): listed by FlyPhoneDB2; other; low rank; prediction
4. CDase (Pan-ceramidase): listed by FlyPhoneDB2; other; low rank; prediction
5. CG16995: listed by FlyPhoneDB2; other; low rank; prediction
6. CG4267: listed by FlyPhoneDB2; other; low rank; prediction
7. Delta (Neurogenic locus protein delta): listed by FlyPhoneDB2; NOTCH signaling pathway; high rank; annotation
8. Dl: listed by FlyPhoneDB; NOTCH signaling pathway
9. N (Neurogenic locus Notch protein): listed by FlyPhoneDB2; other; moderate rank; prediction
10. alphaTry (Trypsin alpha): listed by FlyPhoneDB2; other; moderate rank; prediction
11. lectin-37Db (C-type lectin 37Db): listed by FlyPhoneDB2; other; low rank; prediction
12. thetaTry (Trypsin theta): listed by FlyPhoneDB2; other; moderate rank; prediction